L-lysine biosynthesis via DAP pathway in Mycobacterium avium (strain 104)

Class: Amino-acid biosynthesis

Sub-pathway: DL-2,6-diaminopimelate from LL-2,6-diaminopimelate
Step 1 of 1: Diaminopimelate epimerase, gene dapF (MAV_3619), UniProt A0QIQ8, EC 5.1.1.7
  (2S,6S)-2,6-diaminopimelate = meso-2,6-diaminopimelate [RHEA:15393]
  Location: Cytoplasm
  Evidence for the pathway: by sequence model
